Pathway figure: The reaction sequence leading from tetrahydrodipicolinate to lysine via the succinylase branch of the meso-diaminopimelate/lysine biosynthetic pathway
Paper: Acyl group specificity at the active site of tetrahydridipicolinate N-succinyltransferase. Todd W. Beaman, et al. Protein Sci. 2002 Apr;11(4):974-979. PMC2373531, F1

Caption: (A) The reaction sequence leading from tetrahydrodipicolinate to lysine via the succinylase branch of the meso-diaminopimelate/lysine biosynthetic pathway. (B) The substrates and analogs used in this study.
